EC 1.2.1.69: fluoroacetaldehyde dehydrogenase (BRENDA)
Reaction: fluoroacetaldehyde + NAD+ + H2O = fluoroacetate + NADH + 2 H+
Class: Oxidoreductases > Acting on the aldehyde or oxo group of donors > With NAD+ or NADP+ as acceptor
BRENDA pathways: aerobic toluene degradation; degradation of pentoses; propanol degradation
KEGG pathways: Aminobenzoate degradation; Biosynthesis of secondary metabolites; Chloroalkane and chloroalkene degradation; Glycolysis / Gluconeogenesis; Glyoxylate and dicarboxylate metabolism; Microbial metabolism in diverse environments; Pyruvate metabolism
MetaCyc pathways: 1,2-dichloroethane degradation; D-arabinose degradation II; D-phenylglycine degradation; benzoate biosynthesis II (CoA-independent, non-beta-oxidative); benzoate biosynthesis III (CoA-dependent, non-beta-oxidative); ethanol degradation II; ethanol degradation III; ethanol degradation IV; ethylene glycol degradation; fluoroacetate and fluorothreonine biosynthesis; hypotaurine degradation; isopropylamine degradation; mandelate degradation I; salicin biosynthesis; salicortin biosynthesis; toluene degradation to benzoate

Protein:
- Streptomyces cattleya [Murphy 2003]
- NRRL 8057; Streptantibioticus cattleyicolor, Streptantibioticus cattleyicolor NRRL 8057 [Murphy 2001]

Natural substrates and products:
- fluroracetaldehyde + NAD+ + H2O -> fluoroacetate + NADH; Streptomyces cattleya, Streptomyces cattleya NRRL 8057 [Murphy 2003]
- fluroracetaldehyde + NAD+ + H2O -> fluoroacetate + NADH (involved in fluorometabolite biosynthesis); Streptantibioticus cattleyicolor [Murphy 2001]

Substrates and products:
- acetaldehyde + NAD+ + H2O -> acetate + NADH + H+ (40% of activity with fluoroacetaldehyde); Streptantibioticus cattleyicolor, Streptantibioticus cattleyicolor NRRL 8057 [Murphy 2001]
- benzaldehyde + NAD+ + H2O -> benzoate + NADH + H+ (65% of activity with fluoroacetaldehyde); Streptantibioticus cattleyicolor, Streptantibioticus cattleyicolor NRRL 8057 [Murphy 2001]
- chloroacetaldehyde + NAD+ + H2O -> chloroacetate + NADH + H+ (80% of activity with fluoroacetaldehyde, inactivation upon extended incubation); Streptantibioticus cattleyicolor, Streptantibioticus cattleyicolor NRRL 8057 [Murphy 2001]
- DL-glyceraldehyde + NAD+ + H2O -> DL-glycerate + NADH + H+ (10% of activity with fluoroacetaldehyde); Streptantibioticus cattleyicolor [Murphy 2001]
- fluroracetaldehyde + NAD+ + H2O -> fluoroacetate + NADH + H+; Streptantibioticus cattleyicolor, Streptantibioticus cattleyicolor NRRL 8057, Streptomyces cattleya, Streptomyces cattleya NRRL 8057 [Murphy 2001, Murphy 2003]
- glycoaldehyde + NAD+ + H2O -> glycolate + NADH + H+ (150% of activity with fluoroacetaldehyde); Streptantibioticus cattleyicolor [Murphy 2001]
- propionaldehyde + NAD+ + H2O -> propionate + NADH + H+ (28% of activity with fluoroacetaldehyde); Streptantibioticus cattleyicolor, Streptantibioticus cattleyicolor NRRL 8057 [Murphy 2001]

Activators (+):
- EDTA (1 mM, increase in activity); Streptantibioticus cattleyicolor [Murphy 2001]

Inhibitors (-):
- Chloroacetaldehyde (0.25 mM, time-dependent inactivation); Streptantibioticus cattleyicolor [Murphy 2001]
- Cu2+ (1 mM, strong inhibition); Streptantibioticus cattleyicolor [Murphy 2001]
- iodoacetamide (0.05 mM, strong inhibition); Streptantibioticus cattleyicolor [Murphy 2001]
- Mg2+ (1 mM, 80% loss of activity, possibly due to a decreased dissociation rate of NADH from the enzyme); Streptantibioticus cattleyicolor [Murphy 2001]

KM:
- 0.08 mM for fluoroacetaldehyde; Streptantibioticus cattleyicolor [Murphy 2001]
- 0.15 mM for glycoaldehyde; Streptantibioticus cattleyicolor [Murphy 2001]
- 0.32 mM for benzaldehyde; Streptantibioticus cattleyicolor [Murphy 2001]
- 0.81 mM for acetaldehyde; Streptantibioticus cattleyicolor [Murphy 2001]

Specific activity:
- 0.889 µmol/min/mg; Streptantibioticus cattleyicolor [Murphy 2001]

Subunits:
- tetramer (4 * 55000, SDS-PAGE); Streptantibioticus cattleyicolor [Murphy 2001]

Molecular weight:
- 200000 Da (gel filtration); Streptantibioticus cattleyicolor [Murphy 2001]
- 55000 Da (4 * 55000, SDS-PAGE); Streptantibioticus cattleyicolor [Murphy 2001]

pH optimum:
- 9; Streptantibioticus cattleyicolor [Murphy 2001]

Purification:
- ammonium sulfate, anion-exchange, 5'-AMP-agarose; Streptantibioticus cattleyicolor [Murphy 2001]

References:
[Murphy 2001] Murphy, C.D.; Moss, S.J.; O'Hagan, D. Isolation of an aldehyde dehydrogenase involved in the oxidation of fluoroacetaldehyde to fluoroacetate in Streptomyces cattleya (2001), Appl. Environ. Microbiol., 67, 4919-4921.
[Murphy 2003] Murphy, C.D.; Schaffrath, C.; O'Hagan, D.; Chemosphere 52, 455-461 (2003) Fluorinated natural products: the biosynthesis of fluoroacetate and 4-fluorothreonine in Streptomyces cattleya